E3 ubiquitin ligase: Peli1 (pellino 1)
Species: Mus musculus
Database: UbiBrowser, known E3 ligase substrates
Description: E3 family: RING

Substrates (2):
- Irak1 (interleukin-1 receptor-associated kinase 1): PMID 22199232
- Ralbp1 (ralA binding protein 1): PMID 22199232
